signal recognition particle subunit SRP72
KEGG ortholog K03108
Symbol: SRP72

Pathways:
Protein export (map03060)

Diseases:
Bone marrow failure syndrome (H02529)

Functional classification:
KEGG Orthology (KO) > Brite Hierarchies > Protein families: signaling and cellular processes > Secretion system
Secretion system > Sec (secretion) system > Eukaryotic Sec-SRP protein

Genes in model organisms:
Homo sapiens (human): SRP72
Mus musculus (house mouse): Srp72
Drosophila melanogaster (fruit fly): Srp72
Caenorhabditis elegans (nematode): srpa-72
Saccharomyces cerevisiae (budding yeast): SRP72
Arabidopsis thaliana (thale cress): AT1G67650, AT1G67680
Rattus norvegicus (rat): 120099767, Srp72
Danio rerio (zebrafish): srp72
Schizosaccharomyces pombe (fission yeast): srp72
Oryza sativa japonica (Japanese rice): 4324904

Cross-references:
TC: 3.A.5.9

References:
Li J et al. A novel histone H4 arginine 3 methylation-sensitive histone H4 binding activity and transcriptional regulatory function for signal recognition particle subunits SRP68 and SRP72. J Biol Chem 287:40641-51 (2012) doi:10.1074/jbc.M112.414284
Pool MR. Getting to the membrane: how is co-translational protein targeting to the endoplasmic reticulum regulated? Biochem Soc Trans 31:1232-7 (2003) doi:10.1042/bst0311232
